Toludesvenlafaxine hydrochloride (USAN)
KEGG drug D11941

## Properties
- Formula: C24H31NO3. 2H2O. HCl
- Exact mass: 453.2282
- Mol weight: 454.00

## Efficacy
- Antidepressant, Serotonin-noradrenaline reuptake inhibitor (SNRI)

## Targets
- SLC6A4 (HTT)
- SLC6A2 (NAT1)

## Pathways of the targets
- Synaptic vesicle cycle (hsa04721)
- Serotonergic synapse (hsa04726)

## Classification
- Target-based classification of drugs > Transporters > Solute carrier family > SLC6 > SLC6A2 (NAT1)
- Target-based classification of drugs > Transporters > Solute carrier family > SLC6 > SLC6A4 (HTT)

## Comment
- Treatment of depression
- Chemical structure group: DG03141

## Cross-references
- CAS: 2137075-66-0
- PubChem: 497620354
